Reaction: ATP + p65 <-> ADP + p65 phosphorylated (SABIO-RK)

Homo sapiens: non-specific serine/threonine protein kinase (EC 2.7.11.1), TBK1 (Q9UHD2). Source: A selective IKK-2 inhibitor blocks NF-kappa B-dependent gene expression in interleukin-1 beta-stimulated synovial fibroblasts (PMID 12813046).
  - ATP + p65 => p65 phosphorylated + ADP + p65 phosphorylated; tissue rheumatoid arthritis synovial fibroblast; recombinant; pH 7.6, 25 °C; kcat/Km(p65) 4.583e+04 M^-1 s^-1, kcat 1.852 s^-1, concentration(unknown compound) 0.002 mg/ml, Km(p65) 4.05e-05 M
Homo sapiens: IkappaB kinase (EC 2.7.11.10), IKBKB (O14920). Source: A selective IKK-2 inhibitor blocks NF-kappa B-dependent gene expression in interleukin-1 beta-stimulated synovial fibroblasts (PMID 12813046).
  - ATP + p65 => p65 phosphorylated + p65 phosphorylated + ADP; tissue rheumatoid arthritis synovial fibroblast; recombinant; pH 7.6, 25 °C; Km(p65) 7.5e-07 M, kcat 0.001444 s^-1, concentration(unknown compound) 0.002 mg/ml, kcat/Km(p65) 1917 M^-1 s^-1
Homo sapiens: IkappaB kinase (EC 2.7.11.10), IKBKB (O14920), CHUK (O15111). Source: A selective IKK-2 inhibitor blocks NF-kappa B-dependent gene expression in interleukin-1 beta-stimulated synovial fibroblasts (PMID 12813046).
  - p65 + ATP => p65 phosphorylated + p65 phosphorylated + ADP; tissue rheumatoid arthritis synovial fibroblast; recombinant; pH 7.6, 25 °C; Km(p65) 3.6e-07 M, kcat 0.01528 s^-1, concentration(unknown compound) 0.002 mg/ml, kcat/Km(p65) 4.278e+04 M^-1 s^-1
Homo sapiens: IkappaB kinase (EC 2.7.11.10), CHUK (O15111). Source: A selective IKK-2 inhibitor blocks NF-kappa B-dependent gene expression in interleukin-1 beta-stimulated synovial fibroblasts (PMID 12813046).
  - ATP + p65 => p65 phosphorylated + p65 phosphorylated + ADP; tissue rheumatoid arthritis synovial fibroblast; recombinant; pH 7.6, 25 °C; concentration(unknown compound) 0.002 mg/ml, Km(p65) 2e-07 ± 6e-08 M, kcat/Km(p65) 5.139e+04 M^-1 s^-1, kcat 0.01028 ± 0.001111 s^-1
  - p65 + ATP => ADP + p65 phosphorylated + p65 phosphorylated; tissue rheumatoid arthritis synovial fibroblast; recombinant; pH 7.6, 25 °C; concentration(unknown compound) 0.002 mg/ml, kcat 0.01222 ± 0.002222 s^-1, kcat/Km(p65) 5.556e+04 M^-1 s^-1, Km(p65) 2e-07 ± 6e-08 M
  - ATP + p65 => p65 phosphorylated + p65 phosphorylated + ADP; tissue rheumatoid arthritis synovial fibroblast; recombinant; pH 7.6, 25 °C; concentration(unknown compound) 0.002 mg/ml, Km(p65) 3e-07 ± 1e-07 M, kcat/Km(p65) 3.778e+04 M^-1 s^-1, kcat 0.01056 ± 0.0005556 s^-1
  - ATP + p65 => ADP + p65 phosphorylated + p65 phosphorylated; tissue rheumatoid arthritis synovial fibroblast; recombinant; pH 7.6, 25 °C; Km(p65) 2.5e-07 ± 1e-08 M, kcat/Km(p65) 4.5e+04 M^-1 s^-1, kcat 0.01139 ± 0.00025 s^-1, concentration(unknown compound) 0.002 mg/ml
Homo sapiens: IkappaB kinase (EC 2.7.11.10), RELA (Q04206), CHUK (O15111). Source: A selective IKK-2 inhibitor blocks NF-kappa B-dependent gene expression in interleukin-1 beta-stimulated synovial fibroblasts (PMID 12813046).
  - ATP + p65 => p65 phosphorylated + ADP + p65 phosphorylated; tissue rheumatoid arthritis synovial fibroblast; recombinant; pH 7.6, 25 °C; kcat/Km(p65) 3.056e+04 M^-1 s^-1, kcat 0.009444 ± 0.001111 s^-1, Km(p65) 3e-07 ± 1.6e-07 M, concentration(unknown compound) 0.002 mg/ml
Homo sapiens: IkappaB kinase (EC 2.7.11.10), IKBKE (Q14164). Source: A selective IKK-2 inhibitor blocks NF-kappa B-dependent gene expression in interleukin-1 beta-stimulated synovial fibroblasts (PMID 12813046).
  - p65 + ATP => p65 phosphorylated + ADP + p65 phosphorylated; tissue rheumatoid arthritis synovial fibroblast; recombinant; pH 7.6, 25 °C; kcat/Km(p65) 1.278e+04 M^-1 s^-1, concentration(unknown compound) 0.002 mg/ml, Km(p65) 4.7e-05 ± 9e-06 M, kcat 0.6058 ± 0.04028 s^-1
  - ATP + p65 => ADP + p65 phosphorylated + p65 phosphorylated; tissue rheumatoid arthritis synovial fibroblast; recombinant; pH 7.6, 25 °C; concentration(unknown compound) 0.002 mg/ml, kcat/Km(p65) 1.472e+04 M^-1 s^-1, Km(p65) 4.2e-05 ± 9e-06 M, kcat 0.6203 ± 0.0475 s^-1
  - ATP + p65 => ADP + p65 phosphorylated + p65 phosphorylated; tissue rheumatoid arthritis synovial fibroblast; recombinant; pH 7.6, 25 °C; kcat 0.5272 ± 0.03167 s^-1, kcat/Km(p65) 1.222e+04 M^-1 s^-1, concentration(unknown compound) 0.002 mg/ml, Km(p65) 4.3e-05 ± 9e-06 M
  - ATP + p65 => p65 phosphorylated + p65 phosphorylated + ADP; tissue rheumatoid arthritis synovial fibroblast; recombinant; pH 7.6, 25 °C; Km(p65) 3.5e-05 ± 3.5e-06 M, concentration(unknown compound) 0.002 mg/ml, kcat/Km(p65) 1.389e+04 M^-1 s^-1, kcat 0.49 ± 0.009167 s^-1
Homo sapiens: cAMP-dependent protein kinase (EC 2.7.11.11). Source: A selective IKK-2 inhibitor blocks NF-kappa B-dependent gene expression in interleukin-1 beta-stimulated synovial fibroblasts (PMID 12813046).
  - p65 + ATP => p65 phosphorylated + ADP + p65 phosphorylated; tissue rheumatoid arthritis synovial fibroblast; recombinant; pH 7.6, 25 °C; concentration(unknown compound) 0.002 mg/ml, kcat 0.7108 s^-1, kcat/Km(p65) 5556 M^-1 s^-1, Km(p65) 4.05e-05 M